FLT3 signaling in disease

Organism: Homo sapiens
Source: Reactome R-HSA-9682385

FLT3 is a type III receptor tyrosine kinase (RTK). The extracellular domain consists of 5 immunoglobulin (Ig) domains that contribute to dimerization and ligand binding. The intracellular region has a juxtamembrane domain that plays a role in autoinhibiting the receptor in the absence of ligand, and a bi-lobed kinase region with an activation loop and the catalytic cleft (reviewed in Klug et al, 2018). Signaling through FLT3 occurs after ligand-induced dimerization and transautophosphorylation, and promotes signaling through the MAP kinase, PI3K and STAT5 pathways, among others. FLT3 signaling promotes cellular proliferation and differentiation and contributes to haematopoeisis. FLT3 is mutated in up to 30% of acute myeloid leukemias. ~25% of the FLT3 mutations in AML cases occur as internal tandem duplications (ITDs) either in the juxtamembrane domain region encoded by exon 14 or the tyrosine kinase domain (TKD), while ~7-10% of AML cases contain FLT3 missense mutations in the TKD (reviewed in Klug et al, 2018; Daver et al, 2019). These mutations all support ligand-independent activation of the receptor and result in constitutive activation and signaling (Zheng et al, 2004; reviewed in Klug et al, 2018; Kazi and Roonstrand, 2019). In rare cases, the FLT3 locus is also subject to translocations that generate constitutively active fusion proteins (reviewed in Kazi and Roonstrand, 2019). Oncogenic FLT3 activity can be targeted with tyrosine kinase inhibitors, although resistance often arises due to secondary mutations or activation of bypass pathways (reviewed in Staudt et al, 2018; Daver et al, 2019).
References, PMID: 30332834, 12969963, 30651634, 31066629, 29964125

Parent pathway: Diseases of signal transduction by growth factor receptors and second messengers
Child pathways:
- Drug resistance of FLT3 mutants
- FLT3 signaling by CBL mutants
- Signaling by FLT3 ITD and TKD mutants
- Signaling by FLT3 fusion proteins
- FLT3 mutants bind TKIs

Genes (sub-pathways included) (28): BCL2L1, CBL, CDKN1A, ETV6, FLT3, FLT3LG, GAB2, GOLGB1, GRB2, HRAS, KRAS, MYO18A, NOX4, NRAS, PIK3CA, PIK3R1, PIM1, PTPN11, RPS27A, SOS1, SPTBN1, STAT5A, STAT5B, TRIP11, UBA52, UBB, UBC, ZMYM2